carboxylesterase*
Signalling relations curated in SPIKE. Organism: Homo sapiens.
Generated from the families file

- Family with members: CES3, CES2, CES1, CES1P1, CES5A
- Upstream: E2F1 activates (+) carboxylesterase* by transcription regulation. Generated from Curie catalysis cre929 and reaction () [Calzone 2008, PMID 18319725]